SEC23A
Organism: Homo sapiens

Complexes listed under this subunit:
- SEC24A, SEC23A [KEGG-MEDICUS]
- SEC23A x2, MIA3 [PDB; PDB:5kyn]
- SEC24D, STX5, SEC23A [PDB; PDB:3efo]
- GOSR2, SEC24D, SEC23A [PDB; PDB:3eg9]
- SEC24C, SEC23A [KEGG-MEDICUS, hu.MAP2]
- BET1, SEC22B, SEC24A, SEC23A [PDB; PDB:3egx]
- SEC24D, SEC23A, MIA3 [PDB; PDB:5kyw, PDB:5kyu]
- SEC22B, SEC24A, SEC23A [PDB; PDB:2nut, PDB:2nup]
- SEC24D, SEC23A [KEGG-MEDICUS, PDB; PDB:5kyy, PDB:5kyx]
- SEC23-SEC24 adaptor complex: SEC24B, SEC23A [CORUM, KEGG-MEDICUS; PMID 21836065]
- SEC23-SEC24-SCAP-SREBP1c complex: SEC24B, SREBF1, SCAP, SEC23A [CORUM; PMID 21836065]
- HT_SC_Cluster81: SEC16A, SEC24D, SEC24A, SEC24B, SEC24C, SEC23A, SEC23B, SEC16B [Compleat]
- COPII vesicle: SEC16A, SEC24D, SEC31A, SEC24A, SEC24B, SEC24C, SEC13, SEC23A, SEC23B, SEC31B [SIGNOR]
- Coat protein complex II (SAR1B, PREB, SEC23A , SEC24B, SEC23IP): SEC24B, SEC23A, PREB, SAR1B, SEC23IP [CORUM; PMID 21836065]